Organism: Mus musculus

Ligands in cell-cell communication lists:
1. Liph (Lipase member H): listed by Baccin 2020, Cain 2020, CellTalkDB, LIANA mouse consensus, NicheNet v1, OmniPath ligrecextra, Skelly 2018; secreted ligand; curators' verdict: not expressed; PMID 9716487, 10908309, 12601009, 16051226
2. Agt (Angiotensinogen): listed by NicheNet v1; predicted
3. Anxa1 (Annexin A1): listed by NicheNet v1; predicted
4. Apln (Apelin): listed by NicheNet v1; predicted
5. App (Amyloid-beta precursor protein): listed by NicheNet v1; predicted
6. Avp (Vasopressin-neurophysin 2-copeptin): listed by NicheNet v1; predicted
7. C3 (Complement C3): listed by NicheNet v1; predicted
8. Cck (Cholecystokinin): listed by NicheNet v1; predicted
9. Ccl19 (C-C motif chemokine 19): listed by NicheNet v1; predicted
10. Ccl20 (C-C motif chemokine 20): listed by NicheNet v1; predicted
11. Ccl21a (C-C motif chemokine 21a): listed by NicheNet v1; predicted
12. Ccl25 (C-C motif chemokine 25): listed by NicheNet v1; predicted
13. Ccl28 (C-C motif chemokine 28): listed by NicheNet v1; predicted
14. Ccl5 (C-C motif chemokine 5): listed by NicheNet v1; predicted
15. Cmtm6 (CKLF-like MARVEL transmembrane domain-containing protein 6): listed by NicheNet v1; predicted
16. Cort (Cortistatin): listed by NicheNet v1; predicted
17. Cxcl1 (Growth-regulated alpha protein): listed by NicheNet v1; predicted
18. Cxcl10 (C-X-C motif chemokine 10): listed by NicheNet v1; predicted
19. Cxcl11 (C-X-C motif chemokine 11): listed by NicheNet v1; predicted
20. Cxcl12 (Stromal cell-derived factor 1): listed by NicheNet v1; predicted
21. Cxcl13 (C-X-C motif chemokine 13): listed by NicheNet v1; predicted
22. Cxcl16 (C-X-C motif chemokine 16): listed by NicheNet v1; predicted
23. Cxcl2 (C-X-C motif chemokine 2): listed by NicheNet v1; predicted
24. Cxcl5 (C-X-C motif chemokine 5): listed by NicheNet v1; predicted
25. Cxcl9 (C-X-C motif chemokine 9): listed by NicheNet v1; predicted
26. E9QJS7: listed by OmniPath ligrecextra
27. Edn1 (Endothelin-1): listed by NicheNet v1; predicted
28. Edn2 (Endothelin-2): listed by NicheNet v1; predicted
29. Edn3 (Endothelin-3): listed by NicheNet v1; predicted
30. F2 (Prothrombin): listed by NicheNet v1; predicted
31. Gal (Galanin peptides): listed by NicheNet v1; predicted
32. Gast (Gastrin): listed by NicheNet v1; predicted
33. Gcg (Pro-glucagon): listed by NicheNet v1; predicted
34. Ghrl (Appetite-regulating hormone): listed by NicheNet v1; predicted
35. Gm13306: listed by NicheNet v1; predicted
36. Gnrh1 (Progonadoliberin-1): listed by NicheNet v1; predicted
37. Grp (Gastrin-releasing peptide): listed by NicheNet v1; predicted
38. Hc: listed by NicheNet v1; predicted
39. Hcrt (Hypocretin neuropeptide precursor): listed by NicheNet v1; predicted
40. Hebp1 (Heme-binding protein 1): listed by NicheNet v1; predicted
41. Insl5 (Insulin-like peptide INSL5): listed by NicheNet v1; predicted
42. Kiss1 (Metastasis-suppressor KiSS-1): listed by NicheNet v1; predicted
43. Kng1 (Kininogen-1): listed by NicheNet v1; predicted
44. Lgals3 (Galectin-3): listed by NicheNet v1; predicted
45. Nmb (Neuromedin-B): listed by NicheNet v1; predicted
46. Nms (Neuromedin-S): listed by NicheNet v1; predicted
47. Nmu (Neuromedin-U): listed by NicheNet v1; predicted
48. Npb (Neuropeptide B): listed by NicheNet v1; predicted
49. Npff (Pro-FMRFamide-related neuropeptide FF): listed by NicheNet v1; predicted
50. Nps (Neuropeptide S): listed by NicheNet v1; predicted
51. Npw: listed by NicheNet v1; predicted
52. Npy (Pro-neuropeptide Y): listed by NicheNet v1; predicted
53. Nts (Neurotensin/neuromedin N): listed by NicheNet v1; predicted
54. Oxt (Oxytocin-neurophysin 1): listed by NicheNet v1; predicted
55. Pdyn (Proenkephalin-B): listed by NicheNet v1; predicted
56. Penk (Proenkephalin-A): listed by NicheNet v1; predicted
57. Pf4 (Platelet factor 4): listed by NicheNet v1; predicted
58. Pmch (Pro-MCH): listed by NicheNet v1; predicted
59. Pnoc (Prepronociceptin): listed by NicheNet v1; predicted
60. Pomc (Pro-opiomelanocortin): listed by NicheNet v1; predicted
61. Ppbp: listed by NicheNet v1; predicted
62. Ppy (Pancreatic polypeptide prohormone): listed by NicheNet v1; predicted
63. Prok1 (Prokineticin-1): listed by NicheNet v1; predicted
64. Prok2 (Prokineticin-2): listed by NicheNet v1; predicted
65. Pyy (Peptide YY): listed by NicheNet v1; predicted
66. Qrfp (Orexigenic neuropeptide QRFP): listed by NicheNet v1; predicted
67. Rln3 (Relaxin-3): listed by NicheNet v1; predicted
68. Saa1 (Serum amyloid A-1 protein): listed by NicheNet v1; predicted
69. Sst (Somatostatin): listed by NicheNet v1; predicted
70. Tac1 (Protachykinin-1): listed by NicheNet v1; predicted
71. Tac2: listed by NicheNet v1; predicted
72. Trh (Pro-thyrotropin-releasing hormone): listed by NicheNet v1; predicted
73. Uts2 (Urotensin-2): listed by NicheNet v1; predicted
74. Uts2b (Urotensin-2B): listed by NicheNet v1; predicted
75. Xcl1 (Lymphotactin): listed by NicheNet v1; predicted

Receptor: Lpar1
Protein name: Lysophosphatidic acid receptor 1